IL-33/ST2 signaling pathway in mast cells
The role of IL-33 and mast cells in allergy and inflammation. Rohit Saluja, et al. Clin Transl Allergy. 2015;5:33. PMC4588911, Fig. 1

The IL-33/ST2 signaling pathway in mast cells. IL-33 is primarily expressed by different types of structural cells. Damage to these cells by external stimuli results in cell injury followed by release of IL-33. IL-33 can be neutralized by binding to soluble ST2 (sST2) or recognized by membrane bound ST2 receptor, which subsequently leads to activation of MyD88 dependent signaling pathways and the release of mast cell mediators that play important roles in the progression of allergic diseases

Candidate Homo sapiens genes, from OCR of the figure and alias matching: IL33, ST2, MYD88, IRAK4, IRAK1, TRAF6
